plekho1b (ZFIN:ZDB-GENE-100609-2)
Organism: Danio rerio
Type: Gene Ontology causal activity model

Annotated activities:
- plekho1b acts causally upstream of or within regulation of myoblast fusion [mutant phenotype: PMID 22553210]